# Flutoprazepam (JAN/INN)
KEGG drug D01279
Also called: Restas (TN)

## Properties
- Formula: C19H16ClFN2O
- Exact mass: 342.0935
- Mol weight: 342.79

## Efficacy
- Antianxiety

## Pathways of the targets
- Neuroactive ligand-receptor interaction (hsa04080)
- GABAergic synapse (hsa04727)

## Class
- Neuropsychiatric agent
- DG01567  GABA-A receptor agonist
- DG01914  Anxiolytics, benzodiazepine derivatives

## Classification
- Drug groups > Neuropsychiatric agent > DG01567  GABA-A receptor agonist
- Drug groups > Neuropsychiatric agent > DG01914  Anxiolytics, benzodiazepine derivatives
- Target-based classification of drugs > Ion channels > Ligand-gated ion channels > GABA (ionotropic) > GABR

## Comment
- Benzodiazepine derivative

## Cross-references
- CAS: 25967-29-7
- PubChem: 7848342
- ChEBI: 31629
- LigandBox: D01279
- J-GLOBAL: J22.291G
